L-leucine biosynthesis in Synechocystis sp. (strain ATCC 27184 / PCC 6803 / Kazusa)

Class: Amino-acid biosynthesis

Sub-pathway: L-leucine from 3-methyl-2-oxobutanoate
Step 1 of 4: 2-isopropylmalate synthase, gene leuA (slr0186), UniProt P48576, EC 2.3.3.13
  3-methyl-2-oxobutanoate + acetyl-CoA + H2O = (2S)-2-isopropylmalate + CoA + H(+) [RHEA:21524]
  Cofactors: Mn(2+)
  Location: Cytoplasm
  Function: Catalyzes the condensation of the acetyl group of acetyl-CoA with 3-methyl-2-oxobutanoate (2-ketoisovalerate) to form 3-carboxy-3-hydroxy-4-methylpentanoate (2-isopropylmalate).
  Evidence for the pathway: by sequence model
Step 2 of 4: 3-isopropylmalate dehydratase large subunit, gene leuC (sll1470), UniProt P54384, EC 4.2.1.33
  (2R,3S)-3-isopropylmalate = (2S)-2-isopropylmalate [RHEA:32287]
  Cofactors: [4Fe-4S] cluster
  Evidence for the pathway: by sequence model
Step 2 of 4: 3-isopropylmalate dehydratase small subunit, gene leuD (sll1444), UniProt P74207, EC 4.2.1.33
  (2R,3S)-3-isopropylmalate = (2S)-2-isopropylmalate [RHEA:32287]
  Function: Catalyzes the isomerization between 2-isopropylmalate and 3-isopropylmalate, via the formation of 2-isopropylmaleate.
Step 3 of 4: 3-isopropylmalate dehydrogenase, gene leuB (slr1517), UniProt P73960, EC 1.1.1.85
  (2R,3S)-3-isopropylmalate + NAD(+) = 4-methyl-2-oxopentanoate + CO2 + NADH [RHEA:32271]
  Cofactors: Mg(2+), Mn(2+)
  Location: Cytoplasm
Step 4 of 4: Probable branched-chain-amino-acid aminotransferase, gene ilvE (slr0032), UniProt P54691, EC 2.6.1.42
  L-leucine + 2-oxoglutarate = 4-methyl-2-oxopentanoate + L-glutamate [RHEA:18321]
  L-isoleucine + 2-oxoglutarate = (S)-3-methyl-2-oxopentanoate + L-glutamate [RHEA:24801]
  L-valine + 2-oxoglutarate = 3-methyl-2-oxobutanoate + L-glutamate [RHEA:24813]
  Cofactors: pyridoxal 5'-phosphate
  Function: Acts on leucine, isoleucine and valine.
